A drug

## Properties
* Formula: C23H32N2O3S
* Exact mass: 416.2134
* Mol weight: 416.58

## Efficacy
* Androgen receptor antagonist

## Targets
* NR3C4 (AR)

## Class
* Antineoplastic
* DG01591  Androgen receptor antagonist
* DG01623  Steroid-type antiandrogen

Name of this drug: Zanoterone (USAN/INN)
KEGG drug D06357

## Classification
* Drug groups > Antineoplastic > DG01591  Androgen receptor antagonist > DG01623  Steroid-type antiandrogen
* Target-based classification of drugs > Nuclear receptors > Estrogen like receptors > 3-Ketosteroid receptor > NR3C4 (AR)

## Cross-references
* CAS: 107000-34-0
* PubChem: 47208014
* ChEBI: 188685
* LigandBox: D06357
* NIKKAJI: J365.874K
